Pathway: chorismate biosynthesis
Organism: Pyrobaculum neutrophilum (strain DSM 2338 / JCM 9278 / NBRC 100436 / V24Sta) (Thermoproteus neutrophilus)

Class: Metabolic intermediate biosynthesis

Sub-pathway: chorismate from D-erythrose 4-phosphate and phosphoenolpyruvate
Step 2 of 7: 3-dehydroquinate synthase, gene aroB (Tneu_0788), UniProt B1YD64, EC 4.2.3.4
  7-phospho-2-dehydro-3-deoxy-D-arabino-heptonate = 3-dehydroquinate + phosphate [RHEA:21968]
  Cofactors: Co(2+), Zn(2+), NAD(+)
  Location: Cytoplasm
  Function: Catalyzes the conversion of 3-deoxy-D-arabino-heptulosonate 7-phosphate (DAHP) to dehydroquinate (DHQ).
  Evidence for the pathway: by sequence model
Step 4 of 7: Shikimate dehydrogenase (NADP(+)), gene aroE (Tneu_0781), UniProt B1YD57, EC 1.1.1.25
  shikimate + NADP(+) = 3-dehydroshikimate + NADPH + H(+) [RHEA:17737]
  Function: Involved in the biosynthesis of the chorismate, which leads to the biosynthesis of aromatic amino acids. Catalyzes the reversible NADPH linked reduction of 3-dehydroshikimate (DHSA) to yield shikimate (SA).
  Evidence for the pathway: by sequence model
Step 7 of 7: Chorismate synthase, gene aroC (Tneu_0780), UniProt B1YD56, EC 4.2.3.5
  5-O-(1-carboxyvinyl)-3-phosphoshikimate = chorismate + phosphate [RHEA:21020]
  Cofactors: FMNH2
  Function: Catalyzes the anti-1,4-elimination of the C-3 phosphate and the C-6 proR hydrogen from 5-enolpyruvylshikimate-3-phosphate (EPSP) to yield chorismate, which is the branch point compound that serves as the starting substrate for the three terminal pathways of aromatic amino acid biosynthesis. This reaction introduces a second double bond into the aromatic ring system.
  Evidence for the pathway: by sequence model
